ARNTL-HIF1A complex
Homo sapiens, CORUM

Synonyms: MOP3-HIF1-alpha complex
Functions: DNA binding
Cell line: brain
Purification: two hybrid; electrophoretic mobility shift assay
Reference: PMID 9576906

Subunits (2):
- BMAL1 (basic helix-loop-helix ARNT like 1): Basic helix-loop-helix ARNT-like protein 1
- HIF1A (hypoxia inducible factor 1 subunit alpha): Hypoxia-inducible factor 1-alpha
